MNXR139990: 2-aminomuconate deaminase

Reaction: (2Z,4E)-2-aminomuconate + H2O = NH4(+) + (3E)-2-oxohex-3-enedioate
Mass and charge balanced.
Compounds:
- (2Z,4E)-2-aminomuconate (MNXM1370999; chebi:77859), C6H6NO4, charge -1, SMILES [NH3+]/C(=C\C=C\C(=O)[O-])C(=O)[O-]
- H2O (WATER; mnx:WATER), H2O, charge 0, SMILES [H]O[H]
- NH4(+) (MNXM729302; chebi:28938), H4N, charge 1, SMILES [H][N+]([H])([H])[H]
- (3E)-2-oxohex-3-enedioate (MNXM739652; chebi:64908), C6H4O5, charge -2, SMILES O=C([O-])C/C=C/C(=O)C(=O)[O-]
EC numbers: 3.5.99.5 (2-aminomuconate deaminase)

The same reaction in each source database:
- MetaCyc 3.5.99.5-RXN: H2O + (2Z,4E)-2-aminomuconate => (3E)-2-oxohex-3-enedioate + ammonium
- Rhea 20996: (2Z,4E)-2-aminomuconate + H2O = (3E)-2-oxohex-3-enedioate + NH4(+)
- ModelSEED rxn42805: H2O + o-Aminomuconate = NH3 + (3E)-2-oxohex-3-enedioate
